Relations of Homo sapiens L-cystathionine in Recon X, through Pathway Commons
Pathway Commons derived these pairs by rule from the database's reactions. Any PMIDs belong to those reactions, and may not test the pair.

L-cystathionine is produced from L-homocysteine [PMID 681363, 9790750]; L-serine [PMID 681363, 9790750]; coenzyme A(4-) [PMID 7126172].
L-cystathionine is used to produce 2-oxobutanoate [PMID 10727430, 15189131]; L-cysteine [PMID 10727430, 15189131]; ammonium [PMID 10727430, 15189131]; coenzyme A(4-) [PMID 7126172].
L-cystathionine reacts with acetyl-CoA(4-) [PMID 7126172].